MNXR194880: reaction in the MetaNetX namespace

Reaction: GDP + O-Phosphocholine-Rab1b-GTP = GTP + O-Phosphocholine-Rab1b-GDP
Not balanced or not checked.
Compounds:
- GDP (MNXM1103285; chebi:58189), C10H12N5O11P2, charge -3, SMILES NC1=NC2=C(N=CN2[C@@H]2O[C@H](COP(=O)([O-])OP(=O)([O-])[O-])[C@@H](O)[C@H]2O)C(=O)N1
- O-Phosphocholine-Rab1b-GTP (MNXM1137249; sabiorkM:31571)
- GTP (MNXM1103553; chebi:37565), C10H12N5O14P3, charge -4, SMILES NC1=NC2=C(N=CN2[C@@H]2O[C@H](COP(=O)([O-])OP(=O)([O-])OP(=O)([O-])[O-])[C@@H](O)[C@H]2O)C(=O)N1
- O-Phosphocholine-Rab1b-GDP (MNXM1137244; sabiorkM:31566)

The same reaction in each source database:
- SABIO-RK 15438: GTP + O-Phosphocholine-Rab1b-GDP = GDP + O-Phosphocholine-Rab1b-GTP
